Reactions with no subsystem in Lactococcus lactis
Subsystem of Koduru2022 - Lactococcus lactis subsp. lactis IL1403 (BioModels MODEL2210190010), a genome-scale metabolic model of Lactococcus lactis. It holds 1 reaction and 1 gene.

reaction | equation | compartment | EC | gene rule | PMID
ATPM: ATP maintanence | ATP + H2O -> ADP + H + Phosphate | cytoplasm | 3.6.1.15 | COBRAProtein99 [L44542] | -